MNXR119718: reaction in the MetaNetX namespace

Reaction: cytosinine = cytosyl-4'-amino-beta-D-glucuronate
Not balanced or not checked.
Compounds:
- cytosinine (MNXM147457; metacycM:CPD-17163), C10H12N4O4, charge 0, SMILES NC1=NC(=O)N([C@H]2C=C[C@H]([NH3+])[C@@H](C(=O)[O-])O2)C=C1
- cytosyl-4'-amino-beta-D-glucuronate (MNXM148178; metacycM:CPD-17162), C10H14N4O6, charge 0, SMILES NC1=NC(=O)N([C@@H]2O[C@H](C(=O)[O-])[C@@H]([NH3+])[C@H](O)[C@H]2O)C=C1

The same reaction in each source database:
- MetaCyc RXN-15930: cytosyl-4'-amino-beta-D-glucuronate => cytosinine
- ModelSEED rxn45522: cytosyl-4'-amino-beta-D-glucuronate = cytosinine
